CARNS1 (Homo sapiens): relations recorded in Comparative Toxicogenomics Database

CARNS1 is affected by 2,2',4,4'-Tetrabromodiphenyl ether [PMID 31675489]; 2,4,6-tribromophenol [PMID 31675489]; 2,4-dibromophenyl 2,4,6-tribromophenyl ether [PMID 31675489]; 3,3',5,5'-tetrabromobisphenol A [PMID 31675489]; S-(1,2-dichlorovinyl)-L-cysteine [PMID 35811015]; benzo[a]pyrene [PMID 27901495]; bisphenol A [PMID 31675489]; cyclosporin A [PMID 27989131]; decabromodiphenyl ether [PMID 31675489]; doxorubicin [PMID 29803840, 30031762]; lipopolysaccharide [PMID 35811015]; propanal [PMID 26079696]; triclosan [PMID 30510588]; valproic acid [PMID 29154799].